Complex: Dnmt3a-Spi1 complex
Organism: Mus musculus
Source: CORUM 5.0

Subunits:
1. Dnmt3a
2. Spi1